Pathway: thiamine diphosphate biosynthesis
Organism: Streptococcus pneumoniae (strain P1031)

Class: Cofactor biosynthesis

Member: Probable tRNA sulfurtransferase, gene thiI (SPP_0889), UniProt C1CJW9, EC 2.8.1.4
  [ThiI sulfur-carrier protein]-S-sulfanyl-L-cysteine + a uridine in tRNA + 2 reduced [2Fe-2S]-[ferredoxin] + ATP + H(+) = [ThiI sulfur-carrier protein]-L-cysteine + a 4-thiouridine in tRNA + 2 oxidized [2Fe-2S]-[ferredoxin] + AMP + diphosphate [RHEA:24176]
  [ThiS sulfur-carrier protein]-C-terminal Gly-Gly-AMP + S-sulfanyl-L-cysteinyl-[cysteine desulfurase] + AH2 = [ThiS sulfur-carrier protein]-C-terminal-Gly-aminoethanethioate + L-cysteinyl-[cysteine desulfurase] + A + AMP + 2 H(+) [RHEA:43340]
  Location: Cytoplasm
  Evidence for the pathway: by sequence model

Sub-pathway: 4-methyl-5-(2-phosphoethyl)-thiazole from 5-(2-hydroxyethyl)-4-methylthiazole
Step 1 of 1: Hydroxyethylthiazole kinase 1, gene thiM1 (SPP_0728), UniProt C1CJG8, EC 2.7.1.50
  5-(2-hydroxyethyl)-4-methylthiazole + ATP = 4-methyl-5-(2-phosphooxyethyl)-thiazole + ADP + H(+) [RHEA:24212]
  Cofactors: Mg(2+)
  Evidence for the pathway: by sequence model
Step 1 of 1: Hydroxyethylthiazole kinase 2, gene thiM2 (SPP_0735), UniProt C1CJH5, EC 2.7.1.50
  5-(2-hydroxyethyl)-4-methylthiazole + ATP = 4-methyl-5-(2-phosphooxyethyl)-thiazole + ADP + H(+) [RHEA:24212]
  Cofactors: Mg(2+)
  Function: Catalyzes the phosphorylation of the hydroxyl group of 4-methyl-5-beta-hydroxyethylthiazole (THZ).
  Evidence for the pathway: by sequence model
